EC 3.2.1.24: alpha-mannosidase (BRENDA) (part 4 of 7)
Reaction: 2-O-alpha-D-mannopyranosyl-D-mannopyranose + H2O = 2 alpha-D-mannopyranose

Protein in Saccharomyces cerevisiae: studied in [Yoshihisa 1988, Opheim 1978c, Kaya 1977, Kaya 1973]
Natural substrates and products in Saccharomyces cerevisiae: mannan + H2O -> alpha-D-mannose + ? (very low activity) [Kaya 1977, Kaya 1973]; mannan + H2O -> alpha-D-mannose + ? (from yeast) [Kaya 1977]; mannotetraose + H2O -> alpha-D-mannopyranose + mannotriose [Kaya 1977]
Substrates and products in Saccharomyces cerevisiae: 4-methylumbelliferyl-alpha-D-mannopyranoside + H2O -> 4-methylumbelliferone + alpha-D-mannopyranose [Yoshihisa 1988]; p-nitrophenyl-alpha-D-mannopyranoside + H2O -> p-nitrophenol + alpha-D-mannopyranose [Yoshihisa 1988, Opheim 1978c, Kaya 1977, Kaya 1973]; methyl-alpha-D-mannopyranoside + H2O -> alpha-D-mannopyranose + methanol [Kaya 1977, Kaya 1973]; phenyl-alpha-D-mannopyranoside + H2O -> alpha-D-mannopyranose + phenol [Kaya 1977]
Metals and ions in Saccharomyces cerevisiae: Ca2+ (28% stimulation at 0.1 mM) [Kaya 1977]; Mg2+ (50% stimulation at 0.1 mM) [Kaya 1977]; Zn2+ (90% stimulation at 0.1 mM) [Kaya 1977]
Activators (+) in Saccharomyces cerevisiae: Mannan (from yeast, 80% activation at 10 mg/ml) [Kaya 1977]
Inhibitors (-) in Saccharomyces cerevisiae: Cu2+ (nearly complete inhibition at 0.01 mM) [Yoshihisa 1988]; alpha-D-mannopyranose (competitive inhibition, Ki: 20 mM) [Opheim 1978c]; p-chloromercuribenzenesulfonic acid (50% inhibition at 0.35 mM, activity is restored by addition of substrate) [Opheim 1978c]; iodoacetic acid (slight inhibition at 0.1 mM) [Kaya 1977]; methyl-alpha-D-mannopyranoside (37% inhibition at 0.1 mM) [Kaya 1977]; NaN3 (slight inhibition at 0.1 mM) [Kaya 1977]
KM in Saccharomyces cerevisiae: 0.048 mM for p-nitrophenyl-alpha-D-mannopyranoside [Yoshihisa 1988]; 0.14 mM for 4-methylumbelliferyl-alpha-D-mannopyranoside [Yoshihisa 1988]; 0.05 mM for p-nitrophenyl-alpha-D-mannopyranoside [Opheim 1978c]; 0.23 mM for p-nitrophenyl-alpha-D-mannopyranoside [Kaya 1977]; 0.34 mM for methyl-alpha-D-mannopyranoside [Kaya 1977]; 0.42 mM for phenyl-alpha-D-mannopyranoside [Kaya 1977]; 0.67 mM for Mannotetraose [Kaya 1977]; 1 mM for p-nitrophenyl-alpha-D-mannopyranoside [Kaya 1973]
Specific activity in Saccharomyces cerevisiae: 6 µmol/min/mg [Yoshihisa 1988]; 450 µmol/min/mg [Opheim 1978c]; 0.13 µmol/min/mg [Kaya 1977]
Localisation in Saccharomyces cerevisiae: membrane (bound to vacuolar tonoplast) [Yoshihisa 1988]
Source tissue in Saccharomyces cerevisiae: cell culture [Yoshihisa 1988, Opheim 1978c, Kaya 1977, Kaya 1973]
Subunits in Saccharomyces cerevisiae: oligomer (composed of one to six 107, 73 and 31 kDa subunits) [Yoshihisa 1988]
Molecular weight in Saccharomyces cerevisiae: 560000 Da (gel filtration) [Yoshihisa 1988]; 450000 Da (gel filtration) [Kaya 1977]; 300000 Da (gel filtration) [Kaya 1973]
pH optimum in Saccharomyces cerevisiae: 6 [Yoshihisa 1988]; 6.3 [Opheim 1978c]; 6.4-6.8 [Kaya 1977]; 6.8 [Kaya 1973]
Temperature optimum in Saccharomyces cerevisiae: 60 °C [Kaya 1977]
pH stability in Saccharomyces cerevisiae: 6 (unstable below) [Kaya 1977]; 6.5-10 (stable within at 5°C) [Kaya 1973]
Thermal stability in Saccharomyces cerevisiae: 44 °C (stable for 5 min) [Kaya 1977]; 60 °C (40% loss of activity after 5 min) [Kaya 1973]
Storage in Saccharomyces cerevisiae: 5°C, 50% loss of activity after 3 weeks [Kaya 1977]
Purification in Saccharomyces cerevisiae: to homogeneity, chromatography steps [Yoshihisa 1988]; partial [Kaya 1977]

Protein in Aspergillus niger: studied in [Matta 1972, Swaminathan 1972]
Natural substrates and products in Aspergillus niger: 2-O-alpha-D-mannopyranosyl-D-mannopyranose + H2O -> 2 alpha-D-mannopyranose (very low activity) [Matta 1972]; 3-O-alpha-D-mannopyranosyl-D-mannopyranose + H2O -> 2 alpha-D-mannopyranose (very low activity) [Matta 1972, Swaminathan 1972]; 4-O-alpha-D-mannopyranosyl-D-mannopyranose + H2O -> 2 alpha-D-mannopyranose (specific cleavage of alpha-1,4- or alpha-1,6-linkages) [Matta 1972]; 6-O-alpha-D-mannopyranosyl-D-mannopyranose + H2O -> alpha-D-mannopyranose (specific cleavage of alpha-1,4- or alpha-1,6-linkages) [Matta 1972]; glycopeptide + H2O -> alpha-D-mannopyranose + ? (faster hydrolysis than for glycoprotein) [Matta 1972]; glycoprotein + H2O -> alpha-D-mannopyranose + ? [Matta 1972]; 2-O-alpha-D-mannopyranosyl-D-mannopyranose + H2O -> 2 alpha-D-mannopyranose (highly specific for alpha-1,2-mannosidic linkages) [Swaminathan 1972]; 2-O-alpha-D-mannotriose + H2O -> alpha-D-mannopyranose + ? (highly specific for alpha-1,2-mannosidic linkages) [Swaminathan 1972]; 6-O-alpha-D-mannopyranosyl-D-mannopyranose + H2O -> alpha-D-mannopyranose (very low activity) [Swaminathan 1972]
Substrates and products in Aspergillus niger: 2-acetamido-4-O-alpha-D-mannopyranosyl-2-deoxy-D-glucose + H2O -> alpha-D-mannopyranose + ? [Matta 1972]; 2-O-alpha-D-mannopyranosyl-D-mannopyranose + H2O -> alpha-D-mannopyranose + D-mannopyranose (very low activity) [Matta 1972]; methyl-2-O-alpha-D-mannopyranosyl-D-mannopyranoside + H2O -> alpha-D-mannopyranose + ? (very low activity) [Matta 1972]; methyl-4-O-alpha-D-mannopyranosyl-D-mannopyranoside + H2O -> alpha-D-mannopyranose + ? [Matta 1972]; p-nitrophenyl-alpha-D-mannopyranoside + H2O -> p-nitrophenol + alpha-D-mannopyranose (very low activity) [Matta 1972]; 2-O-alpha-D-mannopyranosyl-D-mannopyranose + H2O -> alpha-D-mannopyranose + D-mannopyranose (highly specific for alpha-1,2-mannosidic linkages) [Swaminathan 1972]
Inhibitors (-) in Aspergillus niger: Ag+ [Matta 1972]; Ba2+ (inhibition at 1 mM) [Matta 1972]; Ca2+ (inhibition at 0.1 mM) [Matta 1972]; Cd2+ (inhibition at 0.1 mM) [Matta 1972]; Cu2+ (inhibition at 0.1 mM) [Matta 1972]; D-mannono-1,5-lactone (complete inhibition at 1 mM) [Matta 1972]; Fe3+ (inhibition at 1 mM) [Matta 1972]; Hg2+ (strong inhibitor) [Matta 1972]; Mg2+ (inhibition at 1 mM) [Matta 1972]; Mn2+ (inhibition at 1 mM) [Matta 1972]; Sr2+ (inhibition at 1 mM) [Matta 1972]; Zn2+ (inhibition at 1 mM) [Matta 1972]; D-mannono-1,5-lactone (weak inhibition) [Swaminathan 1972]
KM in Aspergillus niger: 1.2 mM for p-nitrophenyl-alpha-D-mannopyranoside [Matta 1972]; 8.2 mM for methyl-4-O-alpha-D-mannopyranosyl-D-mannopyranoside [Matta 1972]; 2 mM for 2-O-alpha-D-mannopyranosyl-D-mannopyranose [Swaminathan 1972]
Specific activity in Aspergillus niger: 91 µmol/min/mg [Swaminathan 1972]
Source tissue in Aspergillus niger: commercial preparation (Rhozyme HP-150, crude enzyme preparation) [Matta 1972, Swaminathan 1972]
pH optimum in Aspergillus niger: 4.2 [Matta 1972]; 4.8 [Swaminathan 1972]
Temperature optimum in Aspergillus niger: 45 °C [Matta 1972]
pH stability in Aspergillus niger: 5-7 (stable within) [Matta 1972]; 5-8 (stable within) [Swaminathan 1972]
Thermal stability in Aspergillus niger: 10-45 °C (stable within) [Matta 1972]
Purification in Aspergillus niger: to homogeneity, chromatography steps [Matta 1972, Swaminathan 1972]

Protein in Drosophila melanogaster: studied in [Numao 2003]; lysosomal isoform [Kuntz 2008]
Substrates and products in Drosophila melanogaster: 2,4-dinitrophenyl alpha-D-mannoside + H2O -> 2,4-dinitrophenol + alpha-D-mannose [Numao 2003]; 2-deoxy-2-fluoro-alpha-D-mannosyl fluoride + H2O -> ? (substrate for wild-type enzyme and very slow substrate of mutant enzyme D341N) [Numao 2003]; 5-fluoro-beta-L-gulosyl fluoride + H2O -> ? (acts as a slow substrate for the D341 mutant enzyme, with deglycosylation as the rate-limiting step. Inactivation is only observed when assayed at low temperatures such that deglycosylation is slow relative to the assay time) [Numao 2003]; 2,5-dinitrophenyl-alpha-D-mannopyranoside + H2O -> 2,5-dinitrophenol + D-mannose [Kuntz 2008]
Metals and ions in Drosophila melanogaster: Zn2+ [Kuntz 2008]
Inhibitors (-) in Drosophila melanogaster: 2-deoxy-2-fluoro-alpha-D-mannosyl fluoride (for mutant enzyme D341N, no inhibition of wild-type enzyme) [Numao 2003]; 5-fluoro-beta-L-gulosyl fluoride (reversible, acts as a slow substrate for the D341 mutant enzyme, with deglycosylation as the rate-limiting step. Inactivation is only observed when assayed at low temperatures such that deglycosylation is slow relative to the assay time) [Numao 2003]; deoxymannojirimycin [Kuntz 2008]; gluco-hydroxyiminolactam [Kuntz 2008]; glucoimidazole [Kuntz 2008]; kifunensine [Kuntz 2008]; mannoimidazole [Kuntz 2008]; N-octyl-6-epi-valienamine [Kuntz 2008]; noeuromycin [Kuntz 2008]; swainsonine [Kuntz 2008]; [[(3S,4S,5R,6R)-3,4,5-trihydroxy-6-(hydroxymethyl)piperidin-2-ylidene]amino] N-(4-chlorophenyl)carbamate [Kuntz 2008]
Ki in Drosophila melanogaster: 0.6 mM for 5-fluoro-beta-L-gulosyl fluoride [Numao 2003]; 7.5 mM for 2-deoxy-2-fluoro-alpha-D-mannosyl fluoride [Numao 2003]; 0.0003 mM for swainsonine (pH 5.6) [Kuntz 2008]; 0.02 mM for mannoimidazole (pH 5.6) [Kuntz 2008]; 0.033 mM for N-octyl-6-epi-valienamine (pH 5.6) [Kuntz 2008]; 0.046 mM for gluco-hydroxyiminolactam (pH 5.6) [Kuntz 2008]; 0.07 mM for glucoimidazole (pH 5.6) [Kuntz 2008]; 0.15 mM for [[(3S,4S,5R,6R)-3,4,5-trihydroxy-6-(hydroxymethyl)piperidin-2-ylidene]amino] N-(4-chlorophenyl)carbamate (pH 5.6) [Kuntz 2008]
KM in Drosophila melanogaster: the KM-value for 2-deoxy-2-fluoro-alpha-D-mannosyl fluoride is above 25 mM, wild-type enzyme [Numao 2003]; 0.2 mM for 5-fluoro-beta-L-gulosyl fluoride (wild-type enzyme) [Numao 2003]; 5 mM for 2,4-dinitrophenyl alpha-D-mannoside (wild-type enzyme) [Numao 2003]
kcat in Drosophila melanogaster: 0.0051 s-1 for 5-fluoro-beta-L-gulosyl fluoride (wild-type enzyme) [Numao 2003]; 0.048 s-1 for 2,4-dinitrophenyl alpha-D-mannoside (mutant enzyme D341N) [Numao 2003]; 8.6 s-1 for 2,4-dinitrophenyl alpha-D-mannoside (wild-type enzyme) [Numao 2003]
Localisation in Drosophila melanogaster: Golgi apparatus [Numao 2003]
Variants in Drosophila melanogaster: D341N (the turnover numberis lower by roughly 200fold compared with that of wild-type enzyme) [Numao 2003]
Crystal structure in Drosophila melanogaster: hanging drop vapour diffusion method, crystallization of wild-type enzyme in complex with 5-fluoro-beta-L-gulosyl fluoride, mutant enzyme D341N in complex with 2-deoxy-2-fluoro-alpgha-D-mannosyl fluoride and mutant enzyme D341N in complex with 5-fluoro-beta-L-gulosyl fluoride [Numao 2003]; in complex with inhibitors mannoimidazole, glucoimidazole, N-octyl-6-epi-valienamine, gluco-hydroxyiminolactam, and [[(3S,4S,5R,6R)-3,4,5-trihydroxy-6-(hydroxymethyl)piperidin-2-ylidene]amino] N-(4-chlorophenyl)carbamate [Kuntz 2008]
Names used in Drosophila melanogaster: Golgi alpha-mannosidase II [Numao 2003]

Protein in Sus scrofa: lysosomal type of alpha-D-mannosidase [Jin 1999]; studied in [Okumura 1973, Okumura 1970]
Natural substrates and products in Sus scrofa: Manalpha(1-3)GlcNAc + H2O -> alpha-D-mannopyranose + N-acetyl-D-glucosamine [Okumura 1973]; Manalpha(1-4)Manbeta(1-4)Man + H2O -> alpha-D-mannopyranose + Manbeta(1-4)Man [Okumura 1973]; Manalpha(1-6)GlcNAc + H2O -> alpha-mannopyranose + N-acetyl-D-glucosamine [Okumura 1973]; glycopeptide + H2O -> alpha-D-mannopyranose + ? (from ovalbumin) [Okumura 1970]; glycopeptide + H2O -> alpha-D-mannopyranose + ? (stem bromelain) [Okumura 1970]; TAKA-amylase A + H2O -> alpha-D-mannopyranose + ? [Okumura 1970]
Substrates and products in Sus scrofa: p-nitrophenyl-alpha-D-mannopyranoside + H2O -> p-nitrophenol + alpha-D-mannopyranose (high amounts of substrate hydrolysed at pH 3.0, at neutral pH very little substrate cleaved) [Jin 1999]; pyridylamino-Man9GlcNAc2 + H2O -> pyridylamino-Man8GlcNAc2 + alpha-D-mannopyranose (high amounts of substrate hydrolysed at neutral pH, very little cleavage at pH 3.0; product: hydrolysis products within 20 min) [Jin 1999]; Manalpha(1-3)GlcNAc + H2O -> alpha-D-mannopyranose + 2-acetylamino-2-deoxy-D-glucose [Okumura 1973]; Manalpha(1-6)GlcNAc + H2O -> alpha-mannopyranose + 2-acetylamino-2-deoxy-D-glucose [Okumura 1973]; p-nitrophenyl-alpha-D-mannopyranoside + H2O -> p-nitrophenol + alpha-D-mannopyranose [Okumura 1973, Okumura 1970]
Inhibitors (-) in Sus scrofa: p-nitrophenyl-alpha-D-mannopyranoside (substrate inhibition greater than 2 mM) [Okumura 1973, Okumura 1970]
KM in Sus scrofa: 0.91 mM for p-nitrophenyl-alpha-D-mannopyranoside [Okumura 1973, Okumura 1970]
Specific activity in Sus scrofa: 48.5 µmol/min/mg [Jin 1999]; 21.1 µmol/min/mg [Okumura 1973]; 11.9 µmol/min/mg [Okumura 1970]
Localisation in Sus scrofa: Golgi lumen (luminal fluid) [Jin 1999]
Source tissue in Sus scrofa: epididymis (cauda epididymis) [Jin 1999]; kidney [Okumura 1973, Okumura 1970]
Post-translational modification in Sus scrofa: glycoprotein (8% mannose, 3.3% glucosamine) [Okumura 1973]
Subunits in Sus scrofa: tetramer (alpha2, 2 * 63000, beta2, 2 * 51000, reducing SDS-PAGE) [Jin 1999]; monomer (1 * 42000, SDS-PAGE) [Okumura 1973]
Molecular weight in Sus scrofa: 51000 Da (alpha2, 2 * 63000, beta2, 2 * 51000, reducing SDS-PAGE) [Jin 1999]; 63000 Da (alpha2, 2 * 63000, beta2, 2 * 51000, reducing SDS-PAGE) [Jin 1999]; 275000 Da (gel filtration, non-reducing SDS-PAGE) [Jin 1999]; 42000 Da (SDS-PAGE, non-denaturating electrophoresis) [Okumura 1973]
pH optimum in Sus scrofa: 4.6 [Jin 1999, Okumura 1970]; 7 [Jin 1999]
Thermal stability in Sus scrofa: 60 °C (stable within 15 min) [Okumura 1970]
Stability in Sus scrofa: very stable if solution is kept frozen [Okumura 1973]; addition of Zn2+ stabilizes activity [Okumura 1970]
Purification in Sus scrofa: to homogeneity, chromatography steps [Jin 1999, Okumura 1973, Okumura 1970]

Protein in Oryctolagus cuniculus: rabbit [Forsee 1981]; studied in [Schutzbach 1990]
Reaction and mechanism in Oryctolagus cuniculus: Man9GlcNAc2-[protein] + 4 H2O = Man5GlcNAc2-[protein] + 4 beta-D-mannopyranose (mechanism: ordered equilibrium) [Schutzbach 1990]
Natural substrates and products in Oryctolagus cuniculus: Manalpha(1-2)Manalpha(1-2)Manalpha(1-3)[Man(1-6)]ManbetaGlcNac-betaGlcNAc + H2O -> alpha-D-mannopyranose + ? [Forsee 1981]; Manalpha(1-2)Manalpha(1-2)Manalpha(1-3)[Manbeta(1-6)]ManbetaGlcNAc-beta-GlcNAc + H2O -> alpha-D-mannopyranose + ? [Forsee 1981]; Manalpha(1-2)Manalpha(1-3)[Man(1-6)]ManbetaGlcNAc-betaGlcNAc + H2O -> alpha-D-mannopyranose + ? [Forsee 1981]; Manalpha(1-3)[Man(1-6)]ManbetaGlcNAc-betaGlcNAc + H2O -> alpha-D-mannopyranose + ? [Forsee 1981]
Substrates and products in Oryctolagus cuniculus: methyl-2-O-alpha-D-mannopyranosyl-alpha-D-mannopyranoside + H2O -> ? + D-mannose [Schutzbach 1990]
Metals and ions in Oryctolagus cuniculus: Ca2+ (requirement) [Schutzbach 1990]; Ca2+ (mechanism) [Schutzbach 1990]
Activators (+) in Oryctolagus cuniculus: phosphatidylcholine (10fold stimulation at 0.002%) [Forsee 1981]; phosphatidylethanolamine (8fold stimulation at 0.002%) [Forsee 1981]; Triton X-100 (optimal stimulation at 0.02%) [Forsee 1981]
Inhibitors (-) in Oryctolagus cuniculus: alpha-D-1,2-mannopyranosyl-mannopyranose (50% inhibition at 4 mM) [Forsee 1981]; alpha-D-1,3-mannopyranosyl-alpha-D-mannopyranose (50% inhibition at 18 mM) [Forsee 1981]; alpha-D-1,6-mannopyranosyl-mannopyranose (50% inhibition at 100 mM) [Forsee 1981]; 1-deoxymannojirimycin (mannose analog, in vivo and in vitro; reversible (not by Ca2+)) [Schutzbach 1990]; Co2+ [Schutzbach 1990]; Mn2+ [Schutzbach 1990]; no inhibition by Mg2+ [Schutzbach 1990]; Tris (in vivo and in vitro) [Schutzbach 1990]; Zn2+ (reversible by Ca2+) [Schutzbach 1990]
Ki in Oryctolagus cuniculus: 4 mM for alpha-1,2-mannopyranosyl-mannopyranose [Forsee 1981]; 18 mM for alpha-1,3-mannopyranosyl-mannopyranose [Forsee 1981]; 100 mM for alpha-1,6-mannopyranosyl-mannopyranose [Forsee 1981]
KM in Oryctolagus cuniculus: 0.6 mM for methyl-2-O-alpha-D-mannopyranosyl-alpha-D-mannopyranoside (37°C, pH 6.0) [Schutzbach 1990]
Localisation in Oryctolagus cuniculus: microsome [Forsee 1981, Schutzbach 1990]; membrane [Schutzbach 1990]
Source tissue in Oryctolagus cuniculus: liver [Forsee 1981, Schutzbach 1990]
pH optimum in Oryctolagus cuniculus: 5-6 [Schutzbach 1990]
Temperature optimum in Oryctolagus cuniculus: 37 °C (assay at) [Schutzbach 1990]
Purification in Oryctolagus cuniculus: near homogeneity, chromatography steps [Forsee 1981]

Protein in Picrophilus torridus: Q6L2X5 (extremophilic organism belonging to the euryarchaeal phylum) [Angelov 2006]
Substrates and products in Picrophilus torridus: 1,2-alpha-D-mannobiose + H2O -> alpha-D-mannose [Angelov 2006]; 1,3-alpha-D-mannobiose + H2O -> alpha-D-mannose [Angelov 2006]; 1,6-alpha-D-mannobiose + H2O -> alpha-D-mannose [Angelov 2006]; alpha3,alpha6-D-mannopentaose + H2O -> alpha-D-mannose [Angelov 2006]; methyl-O-1,4-alpha-D-mannobiose + H2O -> alpha-D-mannose [Angelov 2006]; p-nitrophenyl-alpha-D-mannopyranoside + H2O -> 4-nitrophenol + alpha-D-mannose [Angelov 2006]
Metals and ions in Picrophilus torridus: Cd2+ (potent activator at concentration of 1 mM, 12.5fold activation compared to the apoenzyme) [Angelov 2006]; Co2+ (8.3fold activation at a concentration of 10 mM, resistance of ManA to heat inactivation is increased by presence of Co2+) [Angelov 2006]; Fe2+ (4.5fold activation at a concentration of 10 mM) [Angelov 2006]; Mn2+ (3.8fold activation at a concentration of 10 mM) [Angelov 2006]; Zn2+, Ca2+, Mg2+, Ba2+, K+, and Li+ had no significant effect on ManA activity at a concentration of 1 mM or 10 mM [Angelov 2006]
Inhibitors (-) in Picrophilus torridus: Ag+ (strong inhibitor at concentrations of 1 mM or 10 mM) [Angelov 2006]; Cu2+ (strong inhibitor at concentrations of 1 mM or 10 mM) [Angelov 2006]; EDTA (supplied in equimolar amounts or in excess, neutralizes also effect of resistance of ManA to heat inactivation) [Angelov 2006]; Fe3+ (strong inhibitor at concentrations of 1 mM or 10 mM) [Angelov 2006]; 1-deoxymannojirimycin has no effect on ManA at concentrations up to 500 microM [Angelov 2006]; Ni2+ (strong inhibitor at concentrations of 1 mM or 10 mM) [Angelov 2006]; swainsonine (shows competitive inhibition when p-nitrophenyl-Man is used as a substrate) [Angelov 2006]
Ki in Picrophilus torridus: 0.00122 mM for swainsonine [Angelov 2006]
Specific activity in Picrophilus torridus: 6.6 µmol/min/mg (ManA is equally active with mannobiose substrates, released mannose is quantified, resulting in a specific activity of approximately 6.6 U/mg) [Angelov 2006]
Subunits in Picrophilus torridus: dimer (2 * 111500, gel filtration) [Angelov 2006]
Molecular weight in Picrophilus torridus: 111500 Da (2 * 111500, gel filtration) [Angelov 2006]; 120000 Da (small fraction of ManA activity, reflecting single subunits) [Angelov 2006]; 220000 Da (gel filtration) [Angelov 2006]
pH optimum in Picrophilus torridus: 5.2 (maximum activity of ManA) [Angelov 2006]
Temperature optimum in Picrophilus torridus: 70 °C (maximum activity of ManA) [Angelov 2006]
Thermal stability in Picrophilus torridus: 80 °C (resistance of ManA to heat inactivation (at 80°C)) [Angelov 2006]
Cloning in Picrophilus torridus: overexpressed in Escherichia coli [Angelov 2006]
Purification in Picrophilus torridus: SDS-PAGE, anion-exchange, size exclusion chromatography [Angelov 2006]
Names used in Picrophilus torridus: alpha-mannosidase [Angelov 2006]; ManA [Angelov 2006]

Protein in Aspergillus fischeri: studied in [Shashidhara 2009]
Substrates and products in Aspergillus fischeri: 4-methylumbelliferyl alpha-D-mannopyranoside + H2O -> 4-methylumbelliferone + alpha-D-mannose (pH 6.5, 50°C, 15 min, reaction stopped with Na2CO3) [Shashidhara 2009]; 4-methylumbelliferyl-alpha-D-mannopyranoside + H2O -> 4-methylumbelliferone + alpha-D-mannopyranose [Shashidhara 2009]; 4-nitrophenyl-alpha-D-mannopyranoside + H2O -> 4-nitrophenol + D-mannose [Shashidhara 2009]; 4-nitrophenyl-alpha-D-mannopyranoside + H2O -> 4-nitrophenyl + alpha-D-mannose [Shashidhara 2009]; Man-alpha(1-3)Man + H2O -> alpha-D-mannose (pH 6.5, 50°C, 20 min) [Shashidhara 2009]; Man-alpha(1-6)Man + H2O -> alpha-D-mannose (pH 6.5, 50°C, 20 min) [Shashidhara 2009]; Manalpha(1-2)Man + H2O -> D-mannose [Shashidhara 2009]; Manalpha(1-3)Man + H2O -> D-mannose [Shashidhara 2009]; Manalpha(1-6)Man + H2O -> D-mannose [Shashidhara 2009]
Inhibitors (-) in Aspergillus fischeri: 1-deoxymannojirimycin (binding of swainsonine to the enzyme is stronger than bionding of 1-deoxymannojirimycin; competitive inhibitor, low binding up to 40°C, increased binding at 50°C) [Shashidhara 2009]; swainsonine (binding of swainsonine to the enzyme is stronger than bionding of 1-deoxymannojirimycin; competitive inhibitor, low binding up to 40°C, increased binding at 50°C) [Shashidhara 2009]
Ki in Aspergillus fischeri: 0.101 mM for swainsonine (low binding up to 40°C, increased binding at 50°C) [Shashidhara 2009]; 0.101 mM for swainsonine (pH 6.5, 50°C) [Shashidhara 2009]; 0.286 mM for 1-deoxymannojirimycin (low binding up to 40°C, increased binding at 50°C) [Shashidhara 2009]; 0.286 mM for 1-deoxymannojirimycin (pH 6.5, 50°C) [Shashidhara 2009]
IC50 in Aspergillus fischeri: 0.11 mM for swainsonine (low binding up to 40°C, increased binding at 50°C) [Shashidhara 2009]; 0.284 mM for 1-deoxymannojirimycin (low binding up to 40°C, increased binding at 50°C) [Shashidhara 2009]
KM in Aspergillus fischeri: 0.0073 mM for 4-methylumbelliferyl-alpha-D-mannopyranoside (pH 6.5, 50°C) [Shashidhara 2009]; 0.00731 mM for 4-methylumbelliferyl alpha-D-mannopyranoside (pH 6.5, 50°C, 15 min, reaction stopped with Na2CO3) [Shashidhara 2009]; 0.0826 mM for 4-nitrophenyl-alpha-D-mannopyranoside (pH 6.5, 50°C) [Shashidhara 2009]; 0.08265 mM for 4-nitrophenyl-alpha-D-mannopyranoside [Shashidhara 2009]; 0.839 mM for Manalpha(1-3)Man (pH 6.5, 50°C) [Shashidhara 2009]; 0.839 mM for Man-alpha(1-3)Man (pH 6.5, 50°C, 20 min) [Shashidhara 2009]; 1.116 mM for Manalpha(1-2)Man (pH 6.5, 50°C) [Shashidhara 2009]; 1.455 mM for Man-alpha(1-6)Man (pH 6.5, 50°C) [Shashidhara 2009]; 1.455 mM for Man-alpha(1-6)Man (pH 6.5, 50°C, 20 min) [Shashidhara 2009]
pH optimum in Aspergillus fischeri: 6.5 [Shashidhara 2009]
Temperature optimum in Aspergillus fischeri: 50 °C [Shashidhara 2009]
Temperature range in Aspergillus fischeri: 30-50 °C (15 min) [Shashidhara 2009]
Thermal stability in Aspergillus fischeri: 30-50 °C (fully stable, no inactivation, no denaturation) [Shashidhara 2009]
Names used in Aspergillus fischeri: class II alpha-mannosidase [Shashidhara 2009]

Protein in Rhodococcus erythropolis: studied in [Zacharova 1988]
Natural substrates and products in Rhodococcus erythropolis: mannan + H2O; comment, then products: yeast alpha-mannan, main product: alpha-D-mannose, hydrolysis of linear and branched mannans containing terminal alpha-1,2- and alpha-1,3-linked mannopyranosyl residues alpha-D-mannose + (not stated) [Zacharova 1988]
Substrates and products in Rhodococcus erythropolis: mannan + H2O yeast alpha-mannan, main product: alpha-D-mannose, hydrolysis of linear and branched mannans containing terminal alpha-1,2- and alpha-1,3-linked mannopyranosyl residues; products: alpha-D-mannose + [Zacharova 1988]
Metals and ions in Rhodococcus erythropolis: Ca2+ moderate activation at 1 mM [Zacharova 1988]; Mg2+ moderate activation at 1 mM [Zacharova 1988]
Inhibitors (-) in Rhodococcus erythropolis: Ag+ moderate inhibition at 1 mM [Zacharova 1988]; Cu2+ strong inhibition at 1 mM [Zacharova 1988]; EDTA strong inhibition at 1 mM [Zacharova 1988]; Fe2+ nearly complete inhibition at 1 mM [Zacharova 1988]; Hg2+ complete inhibition at 1 mM [Zacharova 1988]; Mn2+ slight inhibition at 1 mM [Zacharova 1988]; Ni2+ moderate inhibition at 1 mM [Zacharova 1988]; p-chloromercuribenzenesulfonic acid complete inhibition at 1 mM [Zacharova 1988]; Pb2+ moderate inhibition at 1 mM [Zacharova 1988]; Zn2+ moderate inhibition at 1 mM [Zacharova 1988]
Localisation in Rhodococcus erythropolis: extracellular [Zacharova 1988]
Source tissue in Rhodococcus erythropolis: cell culture [Zacharova 1988]
Post-translational modification in Rhodococcus erythropolis: glycoprotein 15% carbohydrate content, mannose, glucose, galactose major components [Zacharova 1988]
Subunits in Rhodococcus erythropolis: monomer 1 * 30000-32000, SDS-PAGE [Zacharova 1988]
Molecular weight in Rhodococcus erythropolis: 30000 32000 gel filtration, sedimentation equilibrium centrifugation [Zacharova 1988]
Temperature optimum in Rhodococcus erythropolis: 45 [Zacharova 1988]
pH stability in Rhodococcus erythropolis: 4.8 8 stable for 5 h at 20°C [Zacharova 1988]
Stability in Rhodococcus erythropolis: increasing thermostability in the presence of 0.1-1 mM CaCl2 [Zacharova 1988]
Storage in Rhodococcus erythropolis: -20°C, 0.2 mg protein/ml, 1 year [Zacharova 1988]
Purification in Rhodococcus erythropolis: to homogeneity, chromatography steps, isoelectric focusing [Zacharova 1988]
Names used in Rhodococcus erythropolis: mannanase [Zacharova 1988]
KM (mM) in Rhodococcus erythropolis: Mannan value in mg/ml [Zacharova 1988]
Specific activity (µmol/min/mg) in Rhodococcus erythropolis: 13890 [Zacharova 1988]
Temperature Stability [°C] in Rhodococcus erythropolis: 60 fully inactivated in 5 min [Zacharova 1988]
pH Optimum in Rhodococcus erythropolis: 5.8 in acetate buffer [Zacharova 1988]
pH Range in Rhodococcus erythropolis: 4.3 9 [Zacharova 1988]

Protein in Streptococcus pyogenes M1 GAS: SPy_1604 (Q99YP5) [Suits 2010]
Natural substrates and products in Streptococcus pyogenes M1 GAS: high mannose N-glycan + H2O -> ? [Suits 2010]; higher eukaryotic GH38 alpha-mannosides play a key role in the modification and diversification of hybrid N-glycans, processes with strong cellular links to cancer and autoimmune disease [Suits 2010]
Substrates and products in Streptococcus pyogenes M1 GAS: 2,4-dinitrophenyl alpha-D-mannopyranoside + H2O -> 2,4-dinitrophenol + alpha-D-mannopyranose [Suits 2010]; 3-O-alpha-D-mannopyranosyl-alpha-D-mannopyranose + H2O -> alpha-D-mannopyranose (the enzyme is only active with the alpha-1,3-linked disaccharide) [Suits 2010]; 4-methylumbelliferyl alpha-D-mannopyranoside + H2O -> 4-methylumbelliferol + alpha-D-mannopyranose [Suits 2010]; 4-nitrophenyl alpha-D-mannopyranoside + H2O -> 4-nitrophenol + alpha-D-mannopyranose [Suits 2010]; SpGH38 is an alpha-mannosidase with specificity for alpha-1,3 mannosidic linkages, active site structure, overview [Suits 2010]
Metals and ions in Streptococcus pyogenes M1 GAS: Zn2+ (involved in catalysis) [Suits 2010]
Inhibitors (-) in Streptococcus pyogenes M1 GAS: swainsonine (binding structure, overview) [Suits 2010]
Ki in Streptococcus pyogenes M1 GAS: 0.018 mM for swainsonine (pH 6.8, 37°C) [Suits 2010]
KM in Streptococcus pyogenes M1 GAS: 3.6 mM for 4-methylumbelliferyl alpha-D-mannopyranoside (pH 6.8, 37°C, recombinant enzyme) [Suits 2010]; 27 mM for 3-O-alpha-D-mannopyranosyl-alpha-D-mannopyranose (pH 6.8, 37°C, recombinant enzyme) [Suits 2010]
kcat in Streptococcus pyogenes M1 GAS: 0.03 s-1 for 4-methylumbelliferyl alpha-D-mannopyranoside (pH 6.8, 37°C, recombinant enzyme) [Suits 2010]; 6.4 s-1 for 3-O-alpha-D-mannopyranosyl-alpha-D-mannopyranose (pH 6.8, 37°C, recombinant enzyme) [Suits 2010]
kcat/KM in Streptococcus pyogenes M1 GAS: 0.01 mM-1 s-1 for 2,4-dinitrophenyl alpha-D-mannopyranoside (pH 6.8, 37°C, recombinant enzyme) [Suits 2010]; 0.24 mM-1 s-1 for 3-O-alpha-D-mannopyranosyl-alpha-D-mannopyranose (pH 6.8, 37°C, recombinant enzyme) [Suits 2010]
Function in Streptococcus pyogenes M1 GAS: physiological function (the enzyme is perhaps functioning in the subsequent degradation of extracellular host glycans following their initial digestion by secreted glycosidases) [Suits 2010]
Localisation in Streptococcus pyogenes M1 GAS: intracellular (SpGH38 may be intracellular, absence of any classical signal peptide) [Suits 2010]
Subunits in Streptococcus pyogenes M1 GAS: structure comparisons, overview [Suits 2010]
pH optimum in Streptococcus pyogenes M1 GAS: 6.8 (assay at) [Suits 2010]
Temperature optimum in Streptococcus pyogenes M1 GAS: 37 °C (assay at) [Suits 2010]
Crystal structure in Streptococcus pyogenes M1 GAS: purified recombinent enzyme free or in complex with the inhibitor swainsonine, sitting drop vapour diffusion method, mixing of 12 mg/ml protein in 100 mM Tris, pH 8.5, 1.5 M (NH4)2SO4 and 12% v/v glycerol, with reservoir solution, containing 3% v/v glycerol, 54% v/v Tacsimate, pH 7.0, and 2% v/v PEG 6000, also acting as the cryo-protectant, crystals of the swainsonine complex form are obtained by soaking SpGH38 crystals for ,16 h in mother liquor supplemented with 2 mM swainsonine, X-ray diffraction structure determination and analysis at 1.9 A and 2.6 A resolution, respectively [Suits 2010]
Cloning in Streptococcus pyogenes M1 GAS: gene M1 GAS SF370, DNA and amino acid sequence determination and analysis, cloning of the coding sequence for SpGH38 residues 1-901, overexpression as 3C protease cleavable N-terminal His6-tagged enzyme in Escherichia coli strain BL21(DE3) [Suits 2010]
Purification in Streptococcus pyogenes M1 GAS: recombinant His6-tagged enzyme from Escherichia coli strain BL21(DE3) by nickel affinity chromatography and gel filtration [Suits 2010]
Names used in Streptococcus pyogenes M1 GAS: alpha-1,3 mannosidase [Suits 2010]; alpha-mannosidase [Suits 2010]; GH38 alpha-mannosidase II [Suits 2010]; GH38 enzyme [Suits 2010]; the enzyme belongs to the family GH38 of alpha-mannosidases [Suits 2010]; SpGH38 [Suits 2010]

References:
[Jin 1999] Jin, Y.Z.; Dacheux, F.; Dacheux, J.L.; Bannai, S.; Sugita, Y.; Okamura, N. Purification and properties of major alpha-D-mannosidase in the luminal fluid of porcine epididymis (1999), Biochim. Biophys. Acta, 1432, 382-392.
[Yoshihisa 1988] Yoshihisa, T.; Ohsumi, Y.; Anraku, Y. Solubilization and purification of alpha-mannosidase, a marker-enzyme of vacuolar membranes in Saccharomyces cerevisiae (1988), J. Biol. Chem., 263, 5158-5163.
[Zacharova 1988] Zacharova, I.Y.; Tamm, V.Y.; Pavlova, I.N. Alpha-mannosidase from Rhodococcus erythropolis (1988), Methods Enzymol., 160, 620-626.
[Okumura 1973] Okumura, T.; Yamashina, I. Further purification and characterization of alpha-mannosidase from hog kidney (1973), J. Biochem., 73, 131-138.
[Forsee 1981] Forsee, W.T.; Schutzbach, J.S. Purification and characterization of a phospholipid-dependent alpha-mannosidase from rabbit liver (1981), J. Biol. Chem., 256, 6577-6582.
[Opheim 1978c] Opheim, D.J. alpha-D-Mannosidase of Saccharomyces cerevisiae. Characterization and modulation of activity (1978), Biochim. Biophys. Acta, 524, 121-130.
[Kaya 1977] Kaya, T.; Aikawa, M.; Matsumoto, T. Purification and properties of alpha-mannosidase from baker's yeast (1977), J. Biochem., 82, 1443-1449.
[Kaya 1973] Kaya, T.; Shibano, M.; Kutsumi, T. Isolation and characterization of alpha-D-mannosidase from baker's yeast (1973), J. Biochem., 73, 181-182.
[Matta 1972] Matta, K.L.; Bahl, O.P. Glycosidases of Aspergillus niger. IV. Purification and characterization of alpha-mannosidase (1972), J. Biol. Chem., 247, 1780-1787.
[Swaminathan 1972] Swaminathan, N.; Matta, K.L.; Donoso, L.A.; Bahl, O.P. Glycosidases of Aspergillus niger. III. Purification and characterization of 1,2-alpha-mannosidase (1972), J. Biol. Chem., 247, 1775-1779.
[Okumura 1970] Okumura, T.; Yamashina, I. Purification of alpha-mannosidase from hog kidney and its action on glycopeptides (1970), J. Biochem., 68, 561-571.
[Schutzbach 1990] Schutzbach, J.S.; Forsee, W.T. Calcium ion activation of rabbit liver alpha 1,2-mannosidase (1990), J. Biol. Chem., 265, 2546-2549.
[Numao 2003] Numao, S.; Kuntz, D.A.; Withers, S.G.; Rose, D.R. Insights into the mechanism of Drosophila melanogaster Golgi alpha-mannosidase II through the structural analysis of covalent reaction intermediates (2003), J. Biol. Chem., 278, 48074-48083.
[Angelov 2006] Angelov, A.; Putyrski, M.; Liebl, W. Molecular and biochemical characterization of alpha-glucosidase and alpha-mannosidase and their clustered genes from the thermoacidophilic archaeon Picrophilus torridus (2006), J. Bacteriol., 188, 7123-7131.
[Kuntz 2008] Kuntz, D.A.; Tarling, C.A.; Withers, S.G.; Rose, D.R. Structural analysis of Golgi alpha-mannosidase II inhibitors identified from a focused glycosidase inhibitor screen (2008), Biochemistry, 47, 10058-10068.
[Shashidhara 2009] Shashidhara, K.S.; Gaikwad, S.M. Class II alpha-mannosidase from Aspergillus fischeri: energetics of catalysis and inhibition (2009), Int. J. Biol. Macromol., 44, 112-115.
[Suits 2010] Suits, M.D.; Zhu, Y.; Taylor, E.J.; Walton, J.; Zechel, D.L.; Gilbert, H.J.; Davies, G.J. Structure and kinetic investigation of Streptococcus pyogenes family GH38 alpha-mannosidase (2010), PLoS ONE, 5, e9006.